Type I IFN immunity in viral pneumonia
Mechanisms of viral inflammation and disease in humans. Jean-Laurent Casanova, et al. Science. ;374(6571):1080-1086. PMC8697421, F3

Type I IFN responses in influenza A virus (IAV) and SARS-CoV-2 infections of the lung. Type I IFNs are produced by plasmacytoid dendritic cells (which do not express TLR3) via an IRF7-dependent pathway, and by respiratory epithelial cells (which express TLR3) via a TLR3- and IRF7-dependent pathway. Inborn errors of immunity affecting these pathways can cause life-threatening pneumonia, including influenza pneumonia (IRF9, red), COVID-19 pneumonia (UNC93B1, TRIF, TBK1, IRF3, IFNAR1, and IFNAR2, blue), or both (TLR3 and IRF7, red/blue), whereas autoantibodies against type I IFN constitute a phenocopy of inborn errors of immunity of type I IFN that can cause life-threatening COVID-19 pneumonia. ISGs: interferon-stimulated genes.

Text mining of the figure suggests these Homo sapiens genes: TLR3, IRF3, IRF7, UNC93B1, TRAF3, TBK1, IFNAR1, IFNAR2, STAT2, STAT1, IRF9
